Pathway figure: Extracellular Vesicles Carrying miR-887-3p Promote Breast Cancer Cell Drug Resistance by Targeting BTBD7 and Activating the Notch1/Hes1 Signaling Pathway
Paper: Extracellular Vesicles Carrying miR-887-3p Promote Breast Cancer Cell Drug Resistance by Targeting BTBD7 and Activating the Notch1/Hes1 Signaling Pathway. Bing Wang, et al. Dis Markers. 2022;2022:5762686. PMC9152417, F8
Possible Homo sapiens genes, matched automatically to the figure's text: BTBD7, HES1, NOTCH1, MICE

Caption: MDA-MB-231-derived EVs can induce drug resistance by carrying miR-887-3p into breast cancer cells to inhibit BTBD7 expression and activate the Notch1/Hes1 signaling pathway.
